Organism: Lactococcus lactis subsp. cremoris SK11
Source: RegPrecise 3
Regulator type: RNA regulatory element
Size: 4 genes in 2 operons
Method: comparative genomics reconstruction; positions are relative to the first gene's start codon

Regulated operons:
Operon thiT
  Element: ATATTTGCACAATGG... at -147 (score 55.5)
  thiT (LACR_0359): Substrate-specific component ThiT of thiamin ECF transporter
Operon thiM-thiD-thiE
  Element: TCTAATACACAATGG... at -183 (score 52.6)
  thiM (LACR_1377): Hydroxyethylthiazole kinase (EC 2.7.1.50)
  thiD (LACR_1376): Phosphomethylpyrimidine kinase (EC 2.7.4.7)
  thiE (LACR_1375): Thiamin-phosphate pyrophosphorylase (EC 2.5.1.3)

Regulon: TPP regulon
Biological process: Thiamine biosynthesis
Effector: Thiamine pyrophosphate
Regulator family: RF00059
Regulog: TPP - Streptococcaceae
